Automatic matches of the figure's words to Homo sapiens gene names (unchecked): NPS, PTPN5, PSMA1, PSMA2, PSMA3, PSMA4, PSMA5, PSMA6, PSMA7, PSMA8, PSMB1, PSMB10, PSMB2, PSMB3, PSMB4, PSMB5, PSMB6, PSMB7, PSMB8, PSMB9, PSMC1, PSMC2, PSMC3, PSMC4, PSMC5, PSMC6, PSMD1, PSMD10, PSMD11, PSMD12, PSMD13, PSMD14, PSMD2, PSMD3, PSMD4, PSMD5, PSMD6, PSMD7, PSMD8, PSMD9, PSME1, PSME2, PSME3, PSMF1, SEM1, USP5, GTF2H1, SQSTM1, KHDRBS1, NUP62, DCTN4

Caption: Schematic illustration of Au@CS NPs improving the radiotherapy efficacy by inhibiting the autophagy flux and hindering the homologous recombination repair pathway. Reproduced with permission [82]. Copyright 2022, Elsevier
Paper: Autophagy‐Targeting Nanomedicine: Strike at the Heart of the Cancer via Precise Modulation of Autophagy. Zhouyi Sun, et al. Exploration (Beijing). 2025 Oct;5(5). PMC12561476, F9
Pathway figure: Au@CS NPs improving the radiotherapy efficacy by inhibiting the autophagy flux and hindering the homologous recombination repair pathway
